8 reactions in ModelSEED biochemistry, ordered through shared intermediates.

1. 4-Hydroxybutanoate:NAD+ oxidoreductase (rxn01201): NAD + 4-Hydroxybutanoate <=> NADH + H+ + 4-Oxobutanoate. EC 1.1.1.61, 1.2.1.16; dG'0 -1.4 +/- 0.8 kcal/mol (openTECR)
2. 4-aminobutanoate:2-oxoglutarate aminotransferase (rxn01204): 2-Oxoglutarate + GABA <=> L-Glutamate + 4-Oxobutanoate. EC 2.6.1.19; dG'0 1.6 +/- 0.6 kcal/mol (openTECR)
3. L-glutamate:NAD+ oxidoreductase (deaminating) (rxn00182): H2O + NAD + L-Glutamate <=> NADH + NH3 + 2-Oxoglutarate + H+. EC 1.4.1.2, 1.4.1.3, 1.4.1.4; dG'0 8.2 +/- 1.5 kcal/mol (openTECR)
4. short-chain acyl-coenzyme A dehydrogenase (rxn19247): Butyryl-CoA + ETF-Oxidized <=> Crotonyl-CoA + ETF-Reduced. EC 1.3.8.1
5. unnamed reaction (rxn43573): 4-Hydroxybutyryl-CoA <=> H2O + Crotonyl-CoA. EC 4.2.1.120; dG'0 -1.7 +/- 0.6 kcal/mol (eQuilibrator)
6. Butanoyl-CoA:acetate CoA-transferase (rxn00875): Acetate + Butyryl-CoA <=> Acetyl-CoA + Butyrate. EC 2.8.3.8; dG'0 1.5 +/- 1.5 kcal/mol (dGPredictor)
7. acetyl-CoA: 4-hydroxybutanoate CoA transferase (rxn03641): Acetyl-CoA + 4-Hydroxybutanoate <=> Acetate + 4-Hydroxybutyryl-CoA. EC 2.8.3.-; dG'0 -1.5 +/- 1.5 kcal/mol (dGPredictor)
8. 4-hydroxybutanoyl-CoA hydro-lyase (rxn03642): 4-Hydroxybutyryl-CoA <=> H2O + 3-Butenoyl-CoA. EC 4.2.1.120; dG'0 0.7 +/- 0.5 kcal/mol (eQuilibrator)

These steps belong to the MetaCyc pathway 4-aminobutanoate degradation V.
Classes: 4-Aminobutanoate Degradation; Fermentation to Butanoate; Fermentation to Short-Chain Fatty Acids; Amine and Polyamine Degradation; ; Generation of Precursor Metabolite and Energy; Degradation/Utilization/Assimilation
Contains: L-glutamate degradation I